Reaction: 4-hydroxynon-2-enal (MNXM1371960) + NADP(+) (MNXM5) + H2O (WATER) = 4-hydroxynon-2-enoic acid (MNXM151196) + H(+) (MNXM1) + NADPH (MNXM738702)
Mass and charge balanced.

The same reaction in each source database:
- SABIO-RK: H2O + NADP+ + 4-Hydroxy-2-nonenal = H+ + NADPH + 4-Hydroxy-2-nonenoic acid

Names: aldehyde dehydrogenase [NAD(P)(+)]
EC numbers: 1.2.1.5 (aldehyde dehydrogenase [NAD(P)(+)])
Source identifiers: SABIO-RK 7327
MetaNetX MNXR133372
